L-tyrosine C(3)-methyltransferase
KEGG ortholog K21460
Symbol: sfmM2
EC: 2.1.1.304

Functional classification
- KEGG Orthology (KO) > Not Included in Pathway or Brite > Unclassified: metabolism > Enzymes with EC numbers
- Enzymes > 2. Transferases > 2.1  Transferring one-carbon groups > 2.1.1  Methyltransferases > 2.1.1.304  L-tyrosine C3-methyltransferase

References
- Tang MC et al. Characterization of SfmD as a Heme peroxidase that catalyzes the regioselective hydroxylation of 3-methyltyrosine to 3-hydroxy-5-methyltyrosine in saframycin A biosynthesis. J Biol Chem 287:5112-21 (2012) doi:10.1074/jbc.M111.306316
